Reaction: 2 Deoxy D glucose + phosphate = 2-deoxy-D-glucose 6-phosphate + H2O
Not balanced or not checked.

The same reaction in each source database:
- BiGG: Phosphate + 2 Deoxy D glucose C6H12O5 = H2O H2O + 2 Deoxy D glucose 6 phosphate C6H11O8P

Names: 2 deoxyglucose 6 phosphatase; 2-deoxyglucose-6-phosphatase
EC numbers: 3.1.3.68 (2-deoxyglucose-6-phosphatase)
Source identifiers: BiGG 2DOXG6PP
MetaNetX MNXR198263
